Possible Homo sapiens genes, matched automatically to the figure's text: MAP3K4, SRY, MAP2K6, WNT4, RSPO1, SOX9, CYP26B1, FGF9, NANOS2

Caption: A summary of p38 MAPK signalling in sex determination in mice. (a) A diagrammatic representation of the sex fate decision of Sertoli cells. At around 10.5 dpc, p38 MAPK is activated by the GADD45γ/MAP3K4/MAP2K6 pathway. Then, p-p38 MAPK activates GATA4 by phosphorylation and subsequent expression of SRY. SRY upregulates SOX9 and FGF9 expression to induce differentiation into Sertoli cells (black arrows). At 12.5 dpc, testis cords have formed and morphological differences between the testis (blue) and the ovary (pink) are evident. Both inhibition and overactivation of p38 MAPK cause delayed onset and reduced expression of SRY, which permits WNT4 and RSPO1 to express in a female-specific manner, inducing ovarian development (red arrows). (b) A schema for the sex fate decision of XY PGCs. In XY gonads, the SRY-SOX9-FGF9 pathway prevents XY PGCs from differentiating into female germ cells by blocking the network of RA/STRA8 through CYP26B1. p38 MAPK signalling is activated in PGCs of XY gonads around E11.5 dpc and induces the expression of Nanos2. Nanos2 inhibits the expression of STRA8 to block PGCs from entering meiosis and promotes a male differentiation in XY PGCs (black arrows). The inhibition of p38 MAPK permits the expression of STRA8 in PGCs (red arrows).
Paper: Role of p38 MAPK Signalling in Testis Development and Male Fertility. Dandan Luo, et al. Oxid Med Cell Longev. 2022;2022:6891897. PMC9453003, F1
Pathway figure: P38 MAPK Signalling in Testis Development and Male Fertility
